RCM1 (SGD:S000004967)
GO-CAM causal activity model. Organism: Saccharomyces cerevisiae S288C.

Annotated activities:
- RCM1 acts in rRNA base methylation [direct assay: PMID 23913415]
- RCM1 has rRNA (cytosine-C5-)-methyltransferase activity [genetic interaction: PMID 23913415]
Other statements:
- RCM1 (located in nucleolus) [direct assay: PMID 23913415]
- RCM1 (located in nucleus) [direct assay: PMID 10649453]
- rRNA (cytosine-C5-)-methyltransferase activity